Curated chemical-gene interactions, Comparative Toxicogenomics Database
Organism: Rattus norvegicus

The compound results in decreased activity of protein:
- Nmnat1 (PMID 33606677)

Interactions in context:
- the compound inhibits the reaction [aluminum acetate results in decreased activity of ACHE protein] (PMID 25496357)
- the compound inhibits the reaction [lead acetate results in decreased activity of ACHE protein] (PMID 25496357)
- the compound inhibits the reaction [Doxorubicin results in increased expression of CASP3 mRNA] (PMID 35987278)
- the compound inhibits the reaction [Doxorubicin results in increased expression of CASP9 mRNA] (PMID 35987278)
- the compound inhibits the reaction [Doxorubicin results in decreased activity of CAT protein] (PMID 35987278)
- the compound inhibits the reaction [Doxorubicin results in increased expression of FOXO1 mRNA] (PMID 35987278)
- the compound inhibits the reaction [Doxorubicin results in decreased expression of FOXO3 mRNA] (PMID 35987278)
- the compound inhibits the reaction [Doxorubicin results in decreased expression of GPX1 mRNA] (PMID 35987278)
- the compound inhibits the reaction [aluminum acetate results in decreased expression of GRIN2A protein] (PMID 25496357)
- the compound inhibits the reaction [aluminum acetate results in decreased expression of GRIN2B protein] (PMID 25496357)
- the compound inhibits the reaction [Doxorubicin results in decreased expression of GSTA5 mRNA] (PMID 35987278)
- the compound inhibits the reaction [Doxorubicin results in increased expression of HAVCR1 mRNA] (PMID 35987278)
- the compound inhibits the reaction [Doxorubicin results in increased expression of IL6 mRNA] (PMID 35987278)
- the compound inhibits the reaction [Doxorubicin results in increased expression of LCN2 mRNA] (PMID 35987278)
- the compound inhibits the reaction [Doxorubicin results in increased expression of PTGS2 mRNA] (PMID 35987278)
- the compound inhibits the reaction [Doxorubicin results in decreased activity of SOD1 protein] (PMID 35987278)
- the compound inhibits the reaction [Doxorubicin results in decreased expression of SOD1 mRNA] (PMID 35987278)
- the compound inhibits the reaction [Doxorubicin results in increased expression of TNF mRNA] (PMID 35987278)
- the compound inhibits the reaction [Doxorubicin results in increased expression of TOP2B mRNA] (PMID 35987278)

Effects on cell and tissue processes:
- the compound inhibits the reaction [aluminum acetate results in increased glutathione catabolic process], in Brain, Hippocampus (PMID 25496357)
- the compound inhibits the reaction [lead acetate results in increased glutathione catabolic process], in Brain, Hippocampus (PMID 25496357)
- the compound inhibits the reaction [aluminum acetate results in increased membrane lipid catabolic process], in Brain, Hippocampus (PMID 25496357)
- the compound inhibits the reaction [Doxorubicin results in increased membrane lipid catabolic process], in Kidney (PMID 35987278)
- the compound inhibits the reaction [lead acetate results in increased membrane lipid catabolic process], in Brain, Hippocampus (PMID 25496357)
- the compound inhibits the reaction [[[imeglimin co-treated with Glucose] results in increased NAD salvage] which results in increased abundance of NAD], in Islets of Langerhans, Cells, Cultured (PMID 33606677)
- the compound inhibits the reaction [[[Niacinamide co-treated with Glucose] results in increased NAD salvage] which results in increased abundance of NAD], in Islets of Langerhans, Cells, Cultured (PMID 33606677)

Compound: tannic acid (MeSH C000726650)
